Organism: Streptococcus pneumoniae (strain Taiwan19F-14)

Member: Queuine tRNA-ribosyltransferase, gene tgt (SPT_2053), UniProt C1CTW4, EC 2.4.2.29
  7-aminomethyl-7-carbaguanine + guanosine(34) in tRNA = 7-aminomethyl-7-carbaguanosine(34) in tRNA + guanine [RHEA:24104]
  Cofactors: Zn(2+)
  Function: Catalyzes the base-exchange of a guanine (G) residue with the queuine precursor 7-aminomethyl-7-deazaguanine (PreQ1) at position 34 (anticodon wobble position) in tRNAs with GU(N) anticodons (tRNA-Asp, -Asn, -His and -Tyr). Catalysis occurs through a double-displacement mechanism. The nucleophile active site attacks the C1' of nucleotide 34 to detach the guanine base from the RNA, forming a covalent enzyme-RNA intermediate. The proton acceptor active site deprotonates the incoming PreQ1, allowing a nucleophilic attack on the C1' of the ribose to form the product. After dissociation, two additional enzymatic reactions on the tRNA convert PreQ1 to queuine (Q), resulting in the hypermodified nucleoside queuosine (7-(((4,5-cis-dihydroxy-2-cyclopenten-1-yl)amino)methyl)-7-deazaguanosine).
  Evidence for the pathway: by sequence model

Pathway: tRNA-queuosine biosynthesis (trna modification) in Streptococcus pneumoniae (strain Taiwan19F-14).
